paromamine biosynthesis II

Source: MetaCyc pathway diagram

Identifier: PWY-7022

Processes:
1. D-glucopyranose 6-phosphate => phosphate + 2-deoxy-L-scyllo-inosose
   catalysed by: KanC; NeoC; BtrC
2. 2-deoxy-L-scyllo-inosose + gln => 2-deoxy-scyllo-inosamine + 2-oxoglutaramate
   catalysed by: KanB; BtrR; NeoB
3. SAM + 2-deoxy-scyllo-inosamine => met + H+ + 3-amino-2,3-dideoxy-scyllo-inosose + 5'-deoxyadenosine
   catalysed by: BtrN
4. gln + 3-amino-2,3-dideoxy-scyllo-inosose => 2-oxoglutaramate + 2-deoxystreptamine
   catalysed by: KanB; BtrR; NeoB
5. UDP-N-acetyl-α-D-glucosamine + 2-deoxystreptamine => H+ + 2'-N-acetylparomamine + UDP
   catalysed by: NeoD; KanF; BtrM
6. 2'-N-acetylparomamine + H2O => acetate + paromamine
   catalysed by: BtrD; KanN; NeoL
